Organism: Mus musculus

Receptors in cell-cell communication lists:
- Fat4 (Protocadherin Fat 4): listed by Baccin 2020, ConnectomeDB2025, OmniPath ligrecextra; most lists have ligand and receptor the other way round; inferred from the human pair; membrane ligand; curators' verdict: not expressed; PMID 28826487, 36797229
- Ryk (Inactive tyrosine-protein kinase RYK): listed by NicheNet v1; predicted

Ligand: Dchs1
Protein name: Protocadherin-16